Organism: Cronobacter sakazakii (strain ATCC BAA-894) (Enterobacter sakazakii)

Sub-pathway: L-methionine from L-homocysteine (MetE route)
Step 1 of 1: 5-methyltetrahydropteroyltriglutamate--homocysteine methyltransferase, gene metE (ESA_03731), UniProt A7MQM1, EC 2.1.1.14
  5-methyltetrahydropteroyltri-L-glutamate + L-homocysteine = tetrahydropteroyltri-L-glutamate + L-methionine [RHEA:21196]
  Cofactors: Zn(2+)
  Function: Catalyzes the transfer of a methyl group from 5-methyltetrahydrofolate to homocysteine resulting in methionine formation.
  Evidence for the pathway: by sequence model

Sub-pathway: O-succinyl-L-homoserine from L-homoserine
Step 1 of 1: Homoserine O-succinyltransferase, gene metAS (ESA_00052), UniProt A7MPD4, EC 2.3.1.46
  L-homoserine + succinyl-CoA = O-succinyl-L-homoserine + CoA [RHEA:22008]
  Location: Cytoplasm
  Function: Transfers a succinyl group from succinyl-CoA to L-homoserine, forming succinyl-L-homoserine.
  Evidence for the pathway: by sequence model

Pathway: L-methionine biosynthesis via de novo pathway (amino-acid biosynthesis) in Cronobacter sakazakii (strain ATCC BAA-894) (Enterobacter sakazakii).
